RPS10B (SGD:S000004843)
Organism: Saccharomyces cerevisiae S288C
Type: Gene Ontology causal activity model

Annotated activities:
- RPS10B acts in ribosomal subunit export from nucleus [PMID 16246728]
- RPS10B acts in cytoplasmic translation [PMID 9559554]
- RPS10B has structural constituent of ribosome [PMID 9559554]
Other statements:
- RPS10B (part of cytosolic small ribosomal subunit) [PMID 9559554]